ITGB1: innate immunity interactions
Curated in InnateDB. Organism: Homo sapiens.

- ACAP1 physically interacts with ITGB1 (physical interaction). coimmunoprecipitation, epithelial cell, cervical cancer cell line, PMID 16256741
- AKT1 physically interacts with ITGB1 (physical interaction). anti tag coimmunoprecipitation, epithelial cell, cervical cancer cell line, PMID 16256741
- CSPG4 interacts with ITGB1 (physical association). coimmunoprecipitation, epithelial cell, melanoma cell line, PMID 15181153
- CTNNB1 interacts with ITGB1 (physical association; ITGB1 dna). chromatin immunoprecipitation assay, epithelial cell, large cell lung cancer cell line, PMID 26515729
- Complex of 3 interactors (physical association). coimmunoprecipitation, epithelial cell, cervical cancer cell line, PMID 16256741
- Complex of 3 interactors (physical association). solid phase assay, PMID 18025226
- ITGB1 interacts with FHL2 (physical association). two hybrid, PMID 10906324; anti tag coimmunoprecipitation, epithelial cell, embryonic kidney cell line, PMID 10906324; affinity chromatography technology, PMID 10906324; coimmunoprecipitation, PMID 10906324
- ITGB1 interacts with GNB2L1 (physical association). pull down, epithelial cell, embryonic kidney cell line, PMID 9442085; affinity chromatography technology, PMID 12435334; affinity chromatography technology, PMID 9442085
- ITGB1 interacts with GNB2L1 (physical association). pull down, epithelial cell, embryonic kidney cell line, PMID 9442085; coimmunoprecipitation, PMID 11884618; coimmunoprecipitation, PMID 15611085
- ITGB1 interacts with ITGA3 (physical association). coimmunoprecipitation, epithelial cell, melanoma cell line, PMID 15181153; affinity chromatography technology, PMID 16878156
- ITGB1 interacts with LGALS8 (physical association). pull down, eye, PMID 18849583; pull down, endothelial cell, skin, PMID 19268462; pull down, T cell, T-lymphocyte cell line, PMID 16368432; pull down, T cell, T-lymphocyte cell line, PMID 18024965; affinity chromatography technology, PMID 10852818
- ITGB1 interacts with SHC1 (physical association). coimmunoprecipitation, fibroblast, osteosarcoma cell line, PMID 19889638
- LGALS1 interacts with ITGB1 (physical association). cross-linking study, vascular associated smooth muscle cell, PMID 14550305
- LGALS2 interacts with ITGB1 (physical association). pull down, T cell, peripheral blood, PMID 15356130
- LGALS3 interacts with ITGB1 (physical association). coimmunoprecipitation, epithelial cell, melanoma cell line, PMID 15181153; pull down, T cell, acute lymphoblastic leukemia cell line, PMID 16393961
- LGALS9 interacts with ITGB1 (physical association). pull down, T cell, T-lymphocyte cell line, PMID 18024965
- PPP2CA interacts with ITGB1 (physical association). anti tag coimmunoprecipitation, fibroblast, lung, PMID 18487611
- PTK2 interacts with ITGB1 (physical association). coimmunoprecipitation, fibroblast, osteosarcoma cell line, PMID 19889638
- SLC3A2 interacts with ITGB1 (physical association). coimmunoprecipitation, epithelial cell, colorectal adenocarcinoma cell line, PMID 11507094; affinity chromatography technology, PMID 12181350
- SLC7A6 interacts with ITGB1 (physical association). coimmunoprecipitation, epithelial cell, colorectal adenocarcinoma cell line, PMID 11507094